Compound: Hexacosan-1-ol
KEGG compound C08381
Also called: 1-Hexacosanol

Properties:
* Formula: C26H54O
* Exact mass: 382.4175
* Mol weight: 382.71

Classification:
* Lipids > FA  Fatty acyls > FA05 Fatty alcohols

Cross-references:
* CAS: 506-52-5
* PubChem: 10577
* LIPIDMAPS: LMFA05000002
* KNApSAcK: C00001255
* NIKKAJI: J6.230H
